Relations of Homo sapiens HOXB7 in PhosphoSitePlus, through Pathway Commons

HOXB7 has its phosphorylation controlled by CSNK2A1 [PMID 11290787].